Organism: Homo sapiens
EC: 1.14.14.1
Location: Endoplasmic reticulum membrane; Multi-pass membrane protein; Multi-pass membrane protein; Microsome membrane
General function: Involved in monooxygenase activity
Specific function: Catalyzes leukotriene B4 omega-hydroxylation and arachidonic acid omega-hydroxylation but with an activity much lower than that of CYP4F2. Catalyzes the hydroxylation of the antihistamine ebastine.
Domains: p450 (PF00067)

Reactions:
RH+reduced flavoprotein + Oxygen = ROH+oxidized flavoprotein + Water (experimental data)

Associated metabolites:
Heme; Oxygen; Water

Gene Ontology:
Biological process: very long-chain fatty acid metabolic process; xenobiotic metabolic process; renal water homeostasis; sodium ion homeostasis; epoxygenase P450 pathway; pressure natriuresis; negative regulation of blood coagulation; vitamin E metabolic process; vitamin K biosynthetic process; drug metabolic process
Cellular component: apical plasma membrane; endoplasmic reticulum membrane; integral to membrane
Function: electron carrier activity; iron ion binding; monooxygenase activity; heme binding; oxidoreductase activity; transition metal ion binding; catalytic activity; binding; ion binding; metal ion binding; cation binding
Molecular function: leukotriene-B4 20-monooxygenase activity; arachidonic acid epoxygenase activity; alkane 1-monooxygenase activity; vitamin-K-epoxide reductase (warfarin-sensitive) activity; aromatase activity; heme binding; electron carrier activity; iron ion binding

References:
PMID 12975309, PMID 11162607, PMID 11162645

Protein: Cytochrome P450 4F12 (gene CYP4F12, UniProt Q9HCS2, HMDBP01550, locus 19p13.1); also called CYPIVF12